# Valerena-4,7(11)-diene
KEGG compound C20480
Also called: (4S,7R,7aR)-3,7-Dimethyl-4-(2-methylprop-1-en-1-yl)-2,4,5,6,7,7a-hexahydro-1H-indene

## Properties
- Formula: C15H24
- Exact mass: 204.1878
- Mol weight: 204.35

## Reactions
- trans,trans-Farnesyl diphosphate <=> Valerena-4,7(11)-diene + Diphosphate (R10275, EC 4.2.3.139)

## Cross-references
- PubChem: 163312217
